microRNA: hsa-miR-199a-3p
Species: Homo sapiens
Database: miRTarBase
Content: experimentally tested microRNA to target interactions; genes are those of the organism named

Repressed targets with strong evidence (29):
- STK11 (serine/threonine kinase 11): Luciferase reporter assay, Western blot (site GCACUUUAUGUGGAGACUACUGG); PMID 22265968
- HGF (hepatocyte growth factor): Luciferase reporter assay, QRTPCR, Western blot (site AACAAUCCUAAGACAACUACUG); PMID 23657814
- TFAM (transcription factor A, mitochondrial): Luciferase reporter assay, Western blot (site AUUUUGUGUUUAGGAACUACUGA, AUUUUGUGUUUAGGAGAUGACGA); PMID 28126676
- ITGA3 (integrin subunit alpha 3): Luciferase reporter assay, qRT-PCR, Western blot; PMID 28324890
- CAV2 (caveolin 2): Luciferase reporter assay, qRT-PCR, Western blot (site GGTCCAAATATTTGGATACTGTA, GGTCCAAATATTTGGAATGACAT); PMID 21807947
- MET (MET proto-oncogene, receptor tyrosine kinase): Luciferase reporter assay, Western blot (site GAATTTTGTGCTTGCTACTGTA); Immunofluorescence, Microarray, QRTPCRWestern blot; Luciferase reporter assay, qRT-PCR, Western blot; Luciferase reporter assay (site GGAAUUUUGUGCUUGCUACUGU); PMID 18456660, 24810336, 26051997, 25839163
- ZHX1 (zinc fingers and homeoboxes 1): Flow, Immunohistochemistry, Luciferase reporter assay, qRT-PCR, Western blot (site TGGCTTTGTGGGTGGGTGGCTTTTTTCATACTACTGT, TGGCTTTGTGGGTGGCTTTTTTCATTCAAGTCT); PMID 25448600
- SMARCA2 (SWI/SNF related BAF chromatin remodeling complex subunit ATPase 2): Luciferase reporter assay, qRT-PCR, Western blot (site AGCUUUUUGAAUUGUAUAAGAUUUAUGUCUACUGUA, AGCUUUUUGAAUUGUAUAAGAUUUAUGUGAUGACAU); PMID 21189327
- CDK7 (cyclin dependent kinase 7): Luciferase reporter assay, Western blot; PMID 28400279
- SP1 (Sp1 transcription factor): Luciferase reporter assay, Western blotting, qRT-PCR, Flow cytometry; Luciferase reporter assay, Western blotting, qRT-PCR, Flow cytometry (site GGGAGUGUUCAAAAUACUACUGA); PMID 34249593
- MAPK1 (mitogen-activated protein kinase 1): Western blot, Luciferase reporter assay; PMID 18456660
- FLT1 (fms related receptor tyrosine kinase 1): ELISA, Luciferase reporter assay, qRT-PCR, Western blot; PMID 28358369
- FUT4 (fucosyltransferase 4): Flow, Immunoprecipitaion, Luciferase reporter assay, qRT-PCR, Western blot; PMID 22411914
- PIK3R1 (phosphoinositide-3-kinase regulatory subunit 1): Western blotting, qRT-PCR (site CUUGUUUGGGAAGUCCUACUGAU); PMID 31789347
- CD151 (CD151 molecule (Raph blood group)): Luciferase reporter assay, Western blotting, Immunofluorescence, qRT-PCR; PMID 32051735
- VEGFA (vascular endothelial growth factor A): ELISA, Luciferase reporter assay, qRT-PCR, Western blot; PMID 28358369
- CD44 (CD44 molecule (IN blood group)): Luciferase reporter assay, qRT-PCR, Western blot (site GAUGCAAUGUGCUACUGAU); Immunocytochemistry, Luciferase reporter assay, qRT-PCR (site aacagaugcaaugugcuacuga, aacagaugcaaugugcctguca); Immunohistochemistry, Western blot; PMID 21055388, 27447749, 26079799
- YAP1 (Yes1 associated transcriptional regulator): Luciferase reporter assay, qRT-PCR, Western blot; PMID 27832779
- APOE (apolipoprotein E): ELISA, Luciferase reporter assay, Microarray; PMID 23142051
- PAK4 (p21 (RAC1) activated kinase 4): Luciferase reporter assay, qRT-PCR, Western blot (site GGUAGAUGAGACCCUACUACUGA, CCCCUGCAGCAAAUGACUACUGC); PMID 26399456
- FOXA2 (forkhead box A2): Luciferase reporter assay, qRT-PCR, Western blot; PMID 27151939
- MTOR (mechanistic target of rapamycin kinase): Immunofluorescence, Microarray, QRTPCR, Western blot; Luciferase reporter assay, Wetsern blot, qRT-PCR; Luciferase reporter assay, qRT-PCR, Western blot; Immunofluorescence, qRT-PCR, Western blot, Immunohistochemistry analysis; Other, Immunofluorescence, Microarray, QRTPCR, Western blot, Luciferase reporter assay, Wetsern blot, qRT-PCR, Immunohistochemistry analysis; Other, Immunofluorescence, Microarray, QRTPCR, Western blot, Luciferase reporter assay, Wetsern blot, qRT-PCR, Immunohistochemistry analysis (site AUGUAUAUGAAAAGAACUACUGU); PMID 24810336, 24378853, 26051997, 25854175, 20501828, 31789347, 31898515
- STAT3 (signal transducer and activator of transcription 3): Luciferase reporter assay, Western blotting, Immunofluorescence, qRT-PCR; PMID 32354746
- DUSP5 (dual specificity phosphatase 5): Flow cytometry, Immunofluorescence, Microarray, Western blotting (site GAGGAGUCACAGCAUACACUGGA, GCACAGGAAGCCUUCACACUGGA); PMID 32867783
- PTGS2 (prostaglandin-endoperoxide synthase 2): Luciferase reporter assay, Western blot, qRT-PCR (site CUGACAUUUAAUGGUACUGUA); Luciferase reporter assay, Western blot, qRT-PCR; PMID 22294637, 33707464
- IGF1 (insulin like growth factor 1): Luciferase reporter assay, Wetsern blot, qRT-PCR; Luciferase reporter assay, Wetsern blot, qRT-PCR, westernblotting (site AUGAAUUGGGCUUAUCUACUGAC); Luciferase reporter assay, Wetsern blot, qRT-PCR, westernblotting; PMID 24378853, 31789347, 33909697
- UCK2 (uridine-cytidine kinase 2): PAR-CLIP, luciferasereporterassay, westernblotting, qrt-pcr, microarray; PMID 32670881
- KDR (kinase insert domain receptor): ELISA, Luciferase reporter assay, qRT-PCR, Western blot; PMID 28358369
- DNAJA4 (DnaJ heat shock protein family (Hsp40) member A4): ELISA, Luciferase reporter assay, Microarray; PMID 23142051

Tested and not found to be a functional target (4):
- AKT1 (AKT serine/threonine kinase 1): Western blot; PMID 18456660
- MAPK8 (mitogen-activated protein kinase 8): Western blot; PMID 18456660
- MAPK14 (mitogen-activated protein kinase 14): Western blot; PMID 18456660
- MAPK9 (mitogen-activated protein kinase 9): Western blot; PMID 18456660

Weak evidence from ChIP, Immunoblot, Immunohistochemistry, Microarray, qRT-PCR, PMID 28240316 (1):
SOCS7

Weak evidence from HITS-CLIP, PMID 19536157 (2):
- FXN (frataxin)
- PHF8 (PHD finger protein 8)

Weak evidence from HITS-CLIP, PMID 23313552 (3):
CCDC80, CNEP1R1, SLC30A6

Weak evidence from HITS-CLIP, PMID 23824327 (7):
- E2F2 (E2F transcription factor 2)
- FMC1-LUC7L2 (FMC1-LUC7L2 readthrough)
- LUC7L2 (LUC7 like 2, pre-mRNA splicing factor)
- OCIAD2 (OCIA domain containing 2)
- PRECSIT (p53 regulated carcinoma associated Stat3 activating long intergenic non-protein coding transcript)
- VTA1 (vesicle trafficking 1)
- ZNF384 (zinc finger protein 384)

Weak evidence from Immunoblot, qRT-PCR, PMID 19378336 (1):
- KRT7 (keratin 7)

Weak evidence from Microarray, Northern blot, PMID 16331254 (5):
- CCNL1 (cyclin L1)
- ETS2 (ETS proto-oncogene 2, transcription factor)
- JUNB (JunB proto-oncogene, AP-1 transcription factor subunit)
- MECP2 (methyl-CpG binding protein 2)
- MED6 (mediator complex subunit 6)

Weak evidence from PAR-CLIP, HITS-CLIP, PMID 21572407 (1):
- FGF2 (fibroblast growth factor 2)

Weak evidence from PAR-CLIP, PMID 20371350 (7):
ATF7IP, DDIT4, EFHD2, PEDS1, PEDS1-UBE2V1, QKI, UBE2V1

Weak evidence from PAR-CLIP, PMID 21572407 (13):
- TOR1AIP2 (torsin 1A interacting protein 2)
- GOLIM4 (golgi integral membrane protein 4)
- CDK17 (cyclin dependent kinase 17)
- STC2 (stanniocalcin 2)
- FICD (FIC domain protein adenylyltransferase)
- CSNK1A1 (casein kinase 1 alpha 1)
- ZNF585B (zinc finger protein 585B)
- BLOC1S6 (biogenesis of lysosomal organelles complex 1 subunit 6)
- TSPAN3 (tetraspanin 3)
- RBM43 (RNA binding motif protein 43)
- CEP55 (centrosomal protein 55)
- TMEM161B (transmembrane protein 161B)
- VPS33A (VPS33A core subunit of CORVET and HOPS complexes)

Weak evidence from PAR-CLIP, PMID 22012620 (5):
ETNK1 GFPT2 HSD17B12 TAF1D TMEM18

Weak evidence from PAR-CLIP, PMID 22100165 (4):
CCDC59, SOD2, COL4A5, ARL15

Weak evidence from PAR-CLIP, PMID 22291592 (4):
ID2, KMT2A, RGS17, UNC5C

Weak evidence from PAR-CLIP, PMID 23446348 (1):
- CREBZF (CREB/ATF bZIP transcription factor)

Weak evidence from PAR-CLIP, PMID 23592263 (20):
COX10, CSRP2, FOXK2, GNAS, HLA-B, LIN54, MAP3K4, MCOLN2, MTRF1L, NACC1, NKAPD1, PAQR5, PKM, PNRC1, RGMB, SGPL1, TAB2, TMED5, WNK2, ZXDB

Weak evidence from PAR-CLIP, PMID 24398324 (1):
- GGA3 (golgi associated, gamma adaptin ear containing, ARF binding protein 3)

Weak evidence from PAR-CLIP, PMID 26701625 (2):
- FKBP14 (FKBP prolyl isomerase 14)
- DDX39B (DExD-box helicase 39B)

Weak evidence from PAR-CLIP, PMID 27292025 (9):
MLF2, SMYD4, SYNGR2, MCCC2, NOL10, WDR17, ACER2, ZNF106, ZDHHC24
